# pyranose oxidase
KEGG ortholog K23272
Symbol: P2OX
EC: 1.1.3.10

Functional classification:
  KEGG Orthology (KO) > Not Included in Pathway or Brite > Unclassified: metabolism > Enzymes with EC numbers
  Enzymes > 1. Oxidoreductases > 1.1  Acting on the CH-OH group of donors > 1.1.3  With oxygen as acceptor > 1.1.3.10  pyranose oxidase

Cross-references:
  COG: COG2303
  GO: 0050233

References:
  Daniel G et al. Pyranose Oxidase, a Major Source of H(2)O(2) during Wood Degradation by Phanerochaete chrysosporium, Trametes versicolor, and Oudemansiella mucida. Appl Environ Microbiol 60:2524-32 (1994) doi:10.1128/AEM.60.7.2524-2532.1994
